IRF3: innate immunity interactions
Curated in InnateDB. Organism: Homo sapiens.

AKT1 interacts with IRF3 (physical association). anti tag coimmunoprecipitation, epithelial cell, embryonic kidney cell line, PMID 21106850
BAX interacts with IRF3 (physical association). pull down, PMID 20360684
CCL19 interacts with IRF3 (transcriptional regulation; CCL19 dna). affinity chromatography technology, monocyte, peripheral blood mononuclear cell, PMID 17182562
CDKN1A interacts with IRF3 (physical association; CDKN1A dna). chromatin immunoprecipitation assay, epithelial cell of lung, lung adenocarcinoma cell line, PMID 23596302
CHD8 interacts with IRF3 (transcriptional regulation). chromatin immunoprecipitation assays, epithelial cell, cervical cancer cell line, PMID 17938208
CREBBP interacts with IRF3 (physical association). anti bait coimmunoprecipitation, PMID 18309294; coimmunoprecipitation, epithelial cell, uterine adenocarcinoma cell, PMID 9660935; anti bait coimmunoprecipitation, kidney cell line, PMID 10082512; anti bait coimmunoprecipitation, kidney cell line, PMID 15502848; anti tag coimmunoprecipitation, epithelial cell, cervical cancer cell line, PMID 10521456; anti bait coimmunoprecipitation, epithelial cell, cervical cancer cell line, PMID 17761676; anti bait coimmunoprecipitation, macrophage, monocyte, PMID 15107417; anti bait coimmunoprecipitation, epithelial cell, uterine adenocarcinoma cell line, PMID 17126870; anti bait coimmunoprecipitation, dendritic cell, peripheral blood mononuclear cell, PMID 17138826; anti bait coimmunoprecipitation, kidney cell line, PMID 16155125; anti bait coimmunoprecipitation, B cell, B-lymphoblastoid cell line, PMID 14668346; anti bait coimmunoprecipitation, dendritic cell, monocyte-derived dendritic cell, PMID 17296604; anti bait coimmunoprecipitation, kidney cell line, PMID 17015689; anti bait coimmunoprecipitation, kidney cell line, PMID 11314014; anti bait coimmunoprecipitation, kidney cell line, PMID 16154084; anti bait coimmunoprecipitation, kidney cell line, PMID 15582653; anti bait coimmunoprecipitation, embryonic kidney cell line, PMID 19218087; affinity chromatography technology, PMID 10521456; affinity chromatography technology, PMID 9488451; affinity chromatography technology, PMID 21903422; affinity chromatography technology, PMID 17015689; affinity chromatography technology, PMID 10082512; affinity chromatography technology, PMID 17296604; affinity chromatography technology, PMID 9566918; affinity chromatography technology, PMID 16154084; affinity chromatography technology, PMID 9660935; affinity chromatography technology, PMID 17761676; affinity chromatography technology, PMID 11314014; affinity chromatography technology, PMID 17126870; affinity chromatography technology, PMID 14668346; affinity chromatography technology, PMID 17138826; affinity chromatography technology, PMID 15107417; anti bait coimmunoprecipitation, monocyte, peripheral blood, PMID 25002588; affinity chromatography technology, PMID 15582653; affinity chromatography technology, PMID 15502848; affinity chromatography technology, PMID 20581830
CREBBP interacts with IRF3 (physical association). coimmunoprecipitation, epithelial cell, cervical cancer cell line, PMID 10024886; coimmunoprecipitation, PMID 15502848; x-ray crystallography, PMID 16154084; molecular sieving, PMID 23746807
CXCL10 interacts with IRF3 (physical association; CXCL10 dna). affinity chromatography technology, epithelial cell of lung, lung adenocarcinoma cell line, PMID 16253303
Complex of 22 interactors (physical association). anti tag coimmunoprecipitation, epithelial cell, embryonic kidney cell line, PMID 21903422
Complex of 3 interactors (physical association; IRF3 dna). electrophoretic mobility supershift assay, monocyte, histiocytic lymphoma cell, PMID 17900530
Complex of 3 interactors (physical association; ISG15 dna). electrophoretic mobility supershift assay, kidney cell line, PMID 10082512
Complex of 3 interactors (physical association; MAFB as inhibitor). coimmunoprecipitation, epithelial cell, embryonic kidney cell line, PMID 20581830
Complex of 3 interactors (physical interaction). coimmunoprecipitation, kidney cell line, PMID 16394098
Complex of 5 interactors (physical association). electrophoretic mobility supershift assay, kidney cell line, PMID 15664995
Complex of 5 interactors (physical association; IFNB1 dna). electrophoretic mobility supershift assay, kidney cell line, PMID 15664995
Complex of 8 interactors (physical association). anti tag coimmunoprecipitation, epithelial cell, embryonic kidney cell line, PMID 21903422
DDX58 interacts with IRF3 (physical association; DDX58 dna). chromatin immunoprecipitation assay, epithelial cell, embryonic kidney cell line, PMID 20357099
DDX58 physically interacts with IRF3 (physical interaction). anti tag coimmunoprecipitation, kidney cell line, PMID 16153868
EP300 interacts with IRF3 (physical association). coimmunoprecipitation, epithelial cell, uterine adenocarcinoma cell, PMID 9660935; anti bait coimmunoprecipitation, kidney cell line, PMID 11314014; affinity chromatography technology, PMID 21903422; affinity chromatography technology, PMID 9488451; affinity chromatography technology, PMID 11314014; affinity chromatography technology, PMID 9660935
EP300 physically interacts with IRF3 (physical interaction). gst pull down, kidney cell line, PMID 11940575; anti tag coimmunoprecipitation, kidney cell line, PMID 9463386; coimmunoprecipitation, epithelial cell, cervical cancer cell line, PMID 10024886; enzymatic study, PMID 11940575; pull down, PMID 11940575
HERC5 interacts with IRF3 (physical association). coimmunoprecipitation, epithelial cell, embryonic kidney cell line, PMID 20308324; affinity chromatography technology, PMID 20308324
HSP90AA1 physically interacts with IRF3 (physical interaction). two hybrid, PMID 16394098; anti tag coimmunoprecipitation, kidney cell line, PMID 16394098; coimmunoprecipitation, kidney cell line, PMID 16394098; pull down, PMID 20628368
IFNA1 interacts with IRF3 (physical association; IFNA1 dna). pull down, fibrosarcoma cell line, PMID 11303025; chromatin immunoprecipitation assays, fibrosarcoma cell line, PMID 11303025; unspecified method, PMID 10692430; unspecified method, PMID 11303025; affinity chromatography technology, fibrosarcoma cell line, PMID 14668346; chromatin immunoprecipitation assays, epithelial cell, cervical cancer cell line, PMID 14668346; affinity chromatography technology, fibrosarcoma cell line, PMID 11222729; affinity chromatography technology, epithelial cell, cervical cancer cell line, PMID 11473119
IFNA1 interacts with IRF3 (transcriptional regulation; IFNA1 dna). chromatin immunoprecipitation assays, fibrosarcoma cell line, PMID 19349300
IFNA2 interacts with IRF3 (physical association; IFNA2 dna). chromatin immunoprecipitation assays, fibrosarcoma cell line, PMID 19349300; affinity chromatography technology, epithelial cell, cervical cancer cell line, PMID 11473119
IFNB1 interacts with IRF3 (physical association; IFNB1 dna). affinity chromatography technology, macrophage, peripheral blood mononuclear cell, PMID 15699120; unspecified method, PMID 9446577; unspecified method, PMID 9660935; chromatin immunoprecipitation assays, epithelial cell, connective tissue, PMID 19152337; affinity chromatography technology, kidney cell line, PMID 17652396; chromatin immunoprecipitation assays, epithelial cell, hepatoma cell line, PMID 17035306; affinity chromatography technology, dendritic cell, monocyte-derived dendritic cell, PMID 16014923; affinity chromatography technology, epithelial cell of lung, lung adenocarcinoma cell line, PMID 16537619; chromatin immunoprecipitation assays, fibrosarcoma cell line, PMID 19349300; chromatin immunoprecipitation assay, epithelial cell, cervical cancer cell line, PMID 20581830
IFNB1 interacts with IRF3 (transcriptional regulation; IFNB1 dna). chromatin immunoprecipitation assays, epithelial cell, hepatoma cell line, PMID 18781139; x-ray crystallography, PMID 17560375; chromatin immunoprecipitation assays, epithelial cell of lung, lung adenocarcinoma cell line, PMID 16984921
IFNB1 physically interacts with IRF3 (physical interaction; IFNB1 dna). chromatin immunoprecipitation assays, epithelial cell, cervical cancer cell line, PMID 10848607; chromatin immunoprecipitation assays, epithelial cell, cervical cancer cell line, PMID 15664995; electrophoretic mobility supershift assay, PMID 20581830
IKBKE interacts with IRF3 (physical association). anti tag coimmunoprecipitation, kidney cell line, PMID 18818105; anti tag coimmunoprecipitation, kidney cell line, PMID 19153231
IKBKE physically interacts with IRF3 (physical interaction). anti tag coimmunoprecipitation, kidney cell line, PMID 12692549; anti tag coimmunoprecipitation, kidney cell line, PMID 16281057
IL27 interacts with IRF3 (physical association; IL27 dna). chromatin immunoprecipitation assays, dendritic cell, monocyte-derived dendritic cell, PMID 17548596
IL28B interacts with IRF3 (physical association; IL28B dna). affinity chromatography technology, dendritic cell, monocyte-derived dendritic cell, PMID 17785777
IL29 interacts with IRF3 (physical association; IL29 dna). affinity chromatography technology, dendritic cell, monocyte-derived dendritic cell, PMID 17785777
IL8 interacts with IRF3 (physical association; IL8 dna). affinity chromatography technology, osteosarcoma cell line, PMID 18198374
IL8 interacts with IRF3 (transcriptional regulation; IL8 dna). chromatin immunoprecipitation assays, epithelial cell, hepatoma cell line, PMID 17035306
IRF3 interacts with ABCC2 (physical association; ABCC2 dna). unspecified method, PMID 15185298; electrophoretic mobility supershift assay, liver cancer cell, PMID 15185298
IRF3 interacts with CCL5 (physical association). affinity chromatography technology, kidney cell line, PMID 17652396; affinity chromatography technology, epithelial cell of lung, lung adenocarcinoma cell line, PMID 12388374
IRF3 interacts with CTNNB1 (physical association). anti bait coimmunoprecipitation, epithelial cell, uterine endometrium, PMID 26100021; anti tag coimmunoprecipitation, epithelial cell, embryonic kidney cell line, PMID 23785285
IRF3 interacts with Ep300 (physical association). pull down, fibroblast, connective tissue, PMID 10920266
IRF3 interacts with GTF2B (physical association). chromatin immunoprecipitation assays, epithelial cell, cervical cancer cell line, PMID 17938208
IRF3 interacts with HSP90AA1 (physical association). anti tag coimmunoprecipitation, epithelial cell, embryonic kidney cell line, PMID 20628368; anti bait coimmunoprecipitation, epithelial cell, embryonic kidney cell line, PMID 20628368; affinity chromatography technology, PMID 16394098; affinity chromatography technology, PMID 20628368
IRF3 interacts with IFIT1 (physical association). chromatin immunoprecipitation assays, kidney cell line, PMID 15502848; affinity chromatography technology, epithelial cell of lung, lung adenocarcinoma cell line, PMID 17494065; chromatin immunoprecipitation assay, epithelial cell, embryonic kidney cell line, PMID 21952047; chromatin immunoprecipitation assay, epithelial cell of lung, lung adenocarcinoma cell line, PMID 23596302
IRF3 interacts with IFIT1 (physical association; IFIT1 dna). chromatin immunoprecipitation assays, kidney cell line, PMID 15502848; affinity chromatography technology, epithelial cell of lung, lung adenocarcinoma cell line, PMID 17494065; chromatin immunoprecipitation assay, epithelial cell, embryonic kidney cell line, PMID 21952047; chromatin immunoprecipitation assay, epithelial cell of lung, lung adenocarcinoma cell line, PMID 23596302
IRF3 interacts with IFIT2 (physical association; IFIT2 dna). chromatin immunoprecipitation assay, epithelial cell, embryonic kidney cell line, PMID 20357099; chromatin immunoprecipitation assay, epithelial cell of lung, lung adenocarcinoma cell line, PMID 23596302
IRF3 interacts with IFNA14 (physical association; IFNA14 dna). chromatin immunoprecipitation assays, fibrosarcoma cell line, PMID 19349300; affinity chromatography technology, dendritic cell, monocyte-derived dendritic cell, PMID 16014923
IRF3 interacts with IFNA7 (physical association; IFNA7 dna). chromatin immunoprecipitation assays, fibrosarcoma cell line, PMID 19349300
IRF3 interacts with IL12A (physical association; IL12A dna). affinity chromatography technology, monocyte, blood, PMID 19164128
IRF3 interacts with IRF7 (physical association; IRF7 dna). pull down, PMID 11162841; anti tag coimmunoprecipitation, fibrosarcoma cell line, PMID 11162841; affinity chromatography technology, PMID 11162841; affinity chromatography technology, PMID 18641315
IRF3 interacts with ISG15 (physical association; ISG15 dna). unspecified method, PMID 9660935; electrophoretic mobility supershift assay, epithelial cell of lung, lung adenocarcinoma cell line, PMID 11907205; affinity chromatography technology, macrophage, monocyte, PMID 15107417; electrophoretic mobility supershift assay, epithelial cell, uterine adenocarcinoma cell, PMID 9488451; electrophoretic mobility supershift assay, monocyte, histiocytic lymphoma cell, PMID 17236232; electrophoretic mobility supershift assay, epithelial cell, uterine adenocarcinoma cell, PMID 10805757; electrophoretic mobility supershift assay, astrocyte, glioma cell line, PMID 10585427; chromatin immunoprecipitation assay, epithelial cell, embryonic kidney cell line, PMID 20357099
IRF3 interacts with Ifna4 (physical association; Ifna4 dna). unspecified method, PMID 9446577; chromatin immunoprecipitation assays, kidney cell line, PMID 16380379
IRF3 interacts with MAFB (physical association). anti bait coimmunoprecipitation, epithelial cell, cervical cancer cell line, PMID 20581830; anti tag coimmunoprecipitation, epithelial cell, embryonic kidney cell line, PMID 20581830; affinity chromatography technology, PMID 20581830
IRF3 interacts with POU2F1 (physical association). electrophoretic mobility shift assay, epithelial cell, cervical cancer cell line, PMID 11724783
IRF3 interacts with SGTA (physical association). coimmunoprecipitation, epithelial cell, embryonic kidney cell line, PMID 21988832; affinity chromatography technology, PMID 21988832
IRF3 interacts with TANK (physical association). affinity chromatography technology, PMID 17823124; anti bait coimmunoprecipitation, epithelial cell, cervical cancer cell line, PMID 21419663
IRF3 interacts with TNF (physical association; TNF dna). chromatin immunoprecipitation assays, monocyte, monocytic leukemia cell line, PMID 18713975
IRF3 interacts with TNFSF10 (transcriptional regulation; TNFSF10 dna). biochemical, epithelial cell, colonic adenocarcinoma cell line, PMID 15994827
IRF3 interacts with Tbk1 (physical association). pull down, PMID 17599067
IRF3 physically associates with IRF3 (physical association). comigration in non denaturing gel electrophoresis, epithelial cell of lung, lung adenocarcinoma cell line, PMID 18272195; comigration in non denaturing gel electrophoresis, epithelial cell, cervical cancer cell line, PMID 17540767; comigration in non denaturing gel electrophoresis, epithelial cell, cervical cancer cell line, PMID 16641293; comigration in non denaturing gel electrophoresis, kidney cell line, PMID 19416887; comigration in non denaturing gel electrophoresis, kidney cell line, PMID 18068231; comigration in non denaturing gel electrophoresis, epithelial cell, cervical cancer cell line, PMID 11318879; comigration in non denaturing gel electrophoresis, embryonic kidney cell line, PMID 19854139; anti tag coimmunoprecipitation, embryonic kidney cell line, PMID 19854139; comigration in non denaturing gel electrophoresis, embryonic kidney cell line, PMID 19881509; comigration in non denaturing gel electrophoresis, epithelial cell, embryonic kidney cell line, PMID 20418377; anti tag coimmunoprecipitation, epithelial cell, embryonic kidney cell line, PMID 20581830; comigration in non denaturing gel electrophoresis, epithelial cell, embryonic kidney cell line, PMID 20724660; comigration in non denaturing gel electrophoresis, monocyte, peripheral blood, PMID 21278351; comigration in non denaturing gel electrophoresis, epithelial cell, embryonic kidney cell line, PMID 21102435; affinity chromatography technology, PMID 19893624; affinity chromatography technology, PMID 22114345; affinity chromatography technology, PMID 19454348; affinity chromatography technology, PMID 22588174; affinity chromatography technology, PMID 10082512; polymerization, PMID 22394562; blue native page, fibroblast, embryonic fibroblast cell line, PMID 24185615; affinity chromatography technology, PMID 15582653; affinity chromatography technology, PMID 20581830; affinity chromatography technology, PMID 24622840; affinity chromatography technology, PMID 24763515; affinity chromatography technology, PMID 19484123; affinity chromatography technology, PMID 23675467
IRF3 physically associates with IRF3 (physical association; IRF3 as self, IRF3 as self). comigration in non denaturing gel electrophoresis, epithelial cell of lung, lung adenocarcinoma cell line, PMID 18272195; comigration in non denaturing gel electrophoresis, epithelial cell, cervical cancer cell line, PMID 17540767; comigration in non denaturing gel electrophoresis, epithelial cell, cervical cancer cell line, PMID 16641293; comigration in non denaturing gel electrophoresis, kidney cell line, PMID 19416887; comigration in non denaturing gel electrophoresis, kidney cell line, PMID 18068231; comigration in non denaturing gel electrophoresis, epithelial cell, cervical cancer cell line, PMID 11318879; comigration in non denaturing gel electrophoresis, embryonic kidney cell line, PMID 19854139; anti tag coimmunoprecipitation, embryonic kidney cell line, PMID 19854139; comigration in non denaturing gel electrophoresis, embryonic kidney cell line, PMID 19881509; comigration in non denaturing gel electrophoresis, epithelial cell, embryonic kidney cell line, PMID 20418377; anti tag coimmunoprecipitation, epithelial cell, embryonic kidney cell line, PMID 20581830; comigration in non denaturing gel electrophoresis, epithelial cell, embryonic kidney cell line, PMID 20724660; comigration in non denaturing gel electrophoresis, monocyte, peripheral blood, PMID 21278351; comigration in non denaturing gel electrophoresis, epithelial cell, embryonic kidney cell line, PMID 21102435; affinity chromatography technology, PMID 19893624; affinity chromatography technology, PMID 22114345; affinity chromatography technology, PMID 19454348; affinity chromatography technology, PMID 22588174; affinity chromatography technology, PMID 10082512; polymerization, PMID 22394562; blue native page, fibroblast, embryonic fibroblast cell line, PMID 24185615; affinity chromatography technology, PMID 15582653; affinity chromatography technology, PMID 20581830; affinity chromatography technology, PMID 24622840; affinity chromatography technology, PMID 24763515; affinity chromatography technology, PMID 19484123; affinity chromatography technology, PMID 23675467
IRF3 physically interacts with CCL5 (physical interaction; CCL5 dna). electrophoretic mobility shift assay, kidney cell line, PMID 9891032
IRF3 physically interacts with Crebbp (physical interaction). coimmunoprecipitation, kidney cell line, PMID 9566918
IRF3 physically interacts with IL12A (physical interaction; IL12A dna). chromatin immunoprecipitation assays, dendritic cell, monocyte, PMID 16219795
IRF3 physically interacts with IRF3 (physical interaction). comigration in non denaturing gel electrophoresis, kidney cell line, PMID 18948594; anti tag coimmunoprecipitation, kidney cell line, PMID 10082512; comigration in non denaturing gel electrophoresis, kidney cell line, PMID 16306043; pull down, PMID 21782231; pull down, PMID 11940575; pull down, PMID 23951545; electrophoretic mobility shift assay, PMID 16125763; electrophoretic mobility shift assay, PMID 15502848
IRF3 physically interacts with ISG15 (physical interaction; ISG15 dna). chromatin immunoprecipitation assays, epithelial cell, connective tissue, PMID 15764595; electrophoretic mobility shift assay, astrocyte, glioma cell line, PMID 14557267; electrophoretic mobility supershift assay, PMID 20581830
IRF3 physically interacts with TANK (physical interaction). anti tag coimmunoprecipitation, kidney cell line, PMID 17327220
IRF3 physically interacts with TIRAP (physical interaction). anti tag coimmunoprecipitation, kidney cell line, PMID 14739303
IRF5 interacts with IRF3 (physical association). anti bait coimmunoprecipitation, fibrosarcoma cell line, PMID 12138184
IRF7 physically interacts with IRF3 (physical interaction). coimmunoprecipitation, epithelial cell, cervical cancer cell line, PMID 9660935; pull down, PMID 11162841
IRF7 physically interacts with IRF3 (physical interaction; IRF7 dna). chromatin immunoprecipitation assays, epithelial cell, cervical cancer cell line, PMID 15664995; chromatin immunoprecipitation assays, mononuclear cell, peripheral blood mononuclear cell, PMID 18617992
Ifna11 interacts with IRF3 (physical association; Ifna11 dna). chromatin immunoprecipitation assays, kidney cell line, PMID 16380379
MAVS physically interacts with IRF3 (physical interaction). anti tag coimmunoprecipitation, kidney cell line, PMID 16153868
MX1 interacts with IRF3 (physical association; MX1 dna). affinity chromatography technology, epithelial cell of lung, lung adenocarcinoma cell line, PMID 17494065
MYD88 interacts with IRF3 (physical association). anti tag coimmunoprecipitation, epithelial cell, embryonic kidney cell line, PMID 21248248
PIAS4 interacts with IRF3 (physical association). coimmunoprecipitation, PMID 15251447; anti tag coimmunoprecipitation, kidney cell line, PMID 15251447; affinity chromatography technology, PMID 15251447
PIN1 interacts with IRF3 (physical association). coimmunoprecipitation, kidney cell line, PMID 19265157; affinity chromatography technology, PMID 16699525
PIN1 physically interacts with IRF3 (physical interaction). coimmunoprecipitation, kidney cell line, PMID 16699525; pull down, kidney cell line, PMID 16699525
PMAIP1 interacts with IRF3 (physical association; PMAIP1 dna). chromatin immunoprecipitation assays, epithelial cell, connective tissue, PMID 19152337; electrophoretic mobility supershift assay, epithelial cell, breast adenocarcinoma cell line, PMID 16832344
PML interacts with IRF3 (physical association; PML dna). chromatin immunoprecipitation assays, epithelial cell, glioblastoma cell line, PMID 18056437
PPIB physically interacts with IRF3 (physical interaction). gst pull down, PMID 15764595; coimmunoprecipitation, epithelial cell, connective tissue, PMID 15764595
PTEN interacts with IRF3 (physical association). anti bait coimmunoprecipitation, epithelial cell, embryonic kidney cell line, PMID 26692175
Phosphorylation of TBK1 by IRF3 (phosphorylation; IRF3 as enzyme, TBK1 as enzyme target). protein kinase assay, PMID 14679297; protein kinase assay, PMID 15695821; in-gel kinase assay, epithelial cell, ovary, PMID 15367631; in-gel kinase assay, kidney cell line, PMID 12702806; in-gel kinase assay, kidney cell line, PMID 17018283; protein kinase assay, PMID 18583960; protein kinase assay, PMID 19153231
Phosphorylation of IRF3 by TBK1 (phosphorylation; TBK1 as enzyme, IRF3 as enzyme target). protein kinase assay, PMID 14679297; protein kinase assay, PMID 15695821; in-gel kinase assay, epithelial cell, ovary, PMID 15367631; in-gel kinase assay, kidney cell line, PMID 12702806; in-gel kinase assay, kidney cell line, PMID 17018283; protein kinase assay, PMID 18583960; protein kinase assay, PMID 19153231
Phosphorylation of IRF3 by Tbk1 (phosphorylation reaction; Tbk1 as enzyme, IRF3 as enzyme target). in-gel kinase assay, kidney cell line, PMID 18583960
Phosphorylation of IRF3 by TBK1 (phosphorylation reaction; TBK1 as enzyme, IRF3 as enzyme target). protein kinase assay, PMID 18583960; protein kinase assay, PMID 16155125
Phosphorylation of IRF3 by MAPK9 (phosphorylation reaction; MAPK9 as enzyme, IRF3 as enzyme target). in-gel kinase assay, kidney cell line, PMID 19153595
Phosphorylation of IRF3 by MAPK8 (phosphorylation reaction; MAPK8 as enzyme, IRF3 as enzyme target). in-gel kinase assay, kidney cell line, PMID 19153595
Phosphorylation of IRF3 by IKBKE (phosphorylation reaction; IKBKE as enzyme, IRF3 as enzyme target). protein kinase assay, PMID 24396068
Phosphorylation (phosphorylation). protein kinase assay, PMID 14679297; protein kinase assay, PMID 19153231
Phosphorylation (phosphorylation; IKBKE as enzyme, IKBKE as enzyme, IKBKE as phospho donor, IRF3 as enzyme target). in-gel kinase assay, kidney cell line, PMID 12702806
Phosphorylation of IRF3 by IKBKE (phosphorylation; IKBKE as enzyme, IKBKE as phospho donor, IRF3 as enzyme target). in-gel kinase assay, PMID 12702806; in-gel kinase assay, epithelial cell, ovary, PMID 15367631
Phosphorylation of IRF3 by PTEN (dephosphorylation reaction; PTEN as enzyme, IRF3 as enzyme target). protein phosphatase assay, PMID 26692175
RBCK1 interacts with IRF3 (physical association). anti tag coimmunoprecipitation, kidney cell line, PMID 18711448
RIOK3 interacts with IRF3 (physical association). coimmunoprecipitation, epithelial cell, embryonic kidney cell line, PMID 24807708
RSAD2 interacts with IRF3 (physical association; RSAD2 dna). chromatin immunoprecipitation assay, epithelial cell of lung, lung adenocarcinoma cell line, PMID 23596302
SMAD2 interacts with IRF3 (physical association). anti tag coimmunoprecipitation, fibroblast, kidney, PMID 14729983; affinity chromatography technology, PMID 14729983
SMAD4 interacts with IRF3 (physical association). anti tag coimmunoprecipitation, fibroblast, kidney, PMID 14729983; affinity chromatography technology, PMID 14729983
TBK1 interacts with IRF3 (physical association). pull down, PMID 17599067; coimmunoprecipitation, kidney cell line, PMID 18818105; anti tag coimmunoprecipitation, kidney cell line, PMID 18818105; anti bait coimmunoprecipitation, astrocyte, PMID 15749911; affinity chromatography technology, PMID 18636086; affinity chromatography technology, PMID 21903422; affinity chromatography technology, PMID 16394098; affinity chromatography technology, PMID 22079989; affinity chromatography technology, PMID 22388039; coimmunoprecipitation, epithelial cell, embryonic kidney cell line, PMID 24807708
TBK1 physically interacts with IRF3 (physical interaction). anti tag coimmunoprecipitation, kidney cell line, PMID 12692549; anti tag coimmunoprecipitation, kidney cell line, PMID 16281057; anti tag coimmunoprecipitation, kidney cell line, PMID 15841462; enzymatic study, PMID 22072751; two hybrid, PMID 17599067; pull down, PMID 17599067; enzymatic study, PMID 23028469; enzymatic study, PMID 19656901; enzymatic study, PMID 20628368
TICAM1 physically interacts with IRF3 (physical interaction). anti tag coimmunoprecipitation, kidney cell line, PMID 12471095; anti tag coimmunoprecipitation, kidney cell line, PMID 16281057; anti tag coimmunoprecipitation, kidney cell line, PMID 14739303
TMED7 physically interacts with IRF3 (physical interaction). anti tag coimmunoprecipitation, kidney cell line, PMID 14517278
TMEM173 interacts with IRF3 (physical association). anti tag coimmunoprecipitation, kidney cell line, PMID 18818105; coimmunoprecipitation, kidney cell line, PMID 18818105; pull down, PMID 22394562; affinity chromatography technology, PMID 24622840
TRIM21 interacts with IRF3 (physical association). anti tag coimmunoprecipitation, kidney cell line, PMID 19265157; pull down, PMID 19265157; coimmunoprecipitation, kidney cell line, PMID 19265157; pull down, epithelial cell, embryonic kidney cell line, PMID 18641315; anti tag coimmunoprecipitation, epithelial cell, embryonic kidney cell line, PMID 18641315; coimmunoprecipitation, epithelial cell, embryonic kidney cell line, PMID 18641315; affinity chromatography technology, PMID 19265157; affinity chromatography technology, PMID 18641315; affinity chromatography technology, PMID 22479513
XPO1 interacts with IRF3 (physical association). pull down, PMID 10805757
ZC3HAV1 interacts with IRF3 (physical association; ZC3HAV1 dna). chromatin immunoprecipitation assay, epithelial cell, cervical cancer cell line, PMID 20048147
ZNF143 interacts with IRF3 (physical association). chromatin immunoprecipitation assays, epithelial cell, cervical cancer cell line, PMID 17938208
ZNF143 interacts with IRF3 (transcriptional regulation). electrophoretic mobility shift assay, epithelial cell, cervical cancer cell line, PMID 11724783